A lipid-related gene of Macaca mulatta (LIPID MAPS Proteome Database).

KEGG pathways: Glycerolipid metabolism; Glycerophospholipid metabolism; Metabolic pathways; Triacylglycerol biosynthesis
Reactome pathways: Fatty acid, triacylglycerol, and ketone body metabolism; Glycerophospholipid biosynthesis; Metabolism; Metabolism of lipids and lipoproteins; Phospholipid metabolism; Synthesis of PA; Triglyceride Biosynthesis
GO function: transferase activity, transferring acyl groups (IEA)
GO component: endoplasmic reticulum (IEA); plasma membrane (IEA)
Domains: Phospholipid/glycerol acyltransferase

This is Agpat3, 1-acylglycerol-3-phosphate O-acyltransferase 3 (Macaca mulatta).